Caption: Effect of SPN on hypoxia-induced retinal angiogenesis.
Paper: Inhibition of Hypoxia-Induced Retinal Angiogenesis by Specnuezhenide, an Effective Constituent of Ligustrum lucidum Ait., through Suppression of the HIF-1α/VEGF Signaling Pathway. Jianming Wu, et al. Molecules. 2016 Dec;21(12):1756. PMC6272965, F8
Pathway figure: Effect of SPN on hypoxia-induced retinal angiogenesis
